Type: small molecule
Organism: Homo sapiens

Curated causal relations that act on it:
GUCY1A2-B2 (complex: GUCY1B2, GUCY1A2) up-regulates the quantity of [this small molecule] by chemical modification.
  Evidence (PMID 10977868; Homo sapiens): Guanylyl cyclases are a family of enzymes that catalyze the conversion of GTP to cGMP. The family comprises both membrane-bound and soluble isoforms that are expressed in nearly all cell types

GUCY1A2-B3 (complex: GUCY1A2, GUCY1B1) up-regulates the quantity of [this small molecule] by chemical modification.
  Evidence (PMID 10977868; Homo sapiens): Guanylyl cyclases are a family of enzymes that catalyze the conversion of GTP to cGMP. The family comprises both membrane-bound and soluble isoforms that are expressed in nearly all cell types

GUCY1A3-B2 (complex: GUCY1B2, GUCY1A1) up-regulates the quantity of [this small molecule] by chemical modification.
  Evidence (PMID 10977868; Homo sapiens): Guanylyl cyclases are a family of enzymes that catalyze the conversion of GTP to cGMP. The family comprises both membrane-bound and soluble isoforms that are expressed in nearly all cell types

GUCY1A3-B3 (complex: GUCY1A1, GUCY1B1) up-regulates the quantity of [this small molecule] by chemical modification.
  Evidence (PMID 10977868; Homo sapiens): Guanylyl cyclases are a family of enzymes that catalyze the conversion of GTP to cGMP. The family comprises both membrane-bound and soluble isoforms that are expressed in nearly all cell types

Regulated entity: 3',5'-cyclic GMP
Identifier: CHEBI:16356